# DUSP2
Type: protein
Organism: Homo sapiens
Identifier: Q05923
Protein name: Dual specificity protein phosphatase 2

Curated causal relations that act on it:
- MAPK4 (Mitogen-activated protein kinase 4) up-regulates the activity of DUSP2 by phosphorylation.
  Evidence (PMID 28252035; Homo sapiens): However, co-expression of ERK4 significantly increased the half-life of DUSP2 (XREF_FIG). In support of the latter notion we have shown that wild-type ERK4 can phosphorylate DUSP2 in vitro and future studies will be aimed at identifying the relevant site (s) of modification and determining their influence on DUSP2 stability.